Reaction: 12-Dehydrocholic acid [side 1] + hydrogencarbonate [side 2] = 12-Dehydrocholic acid [side 2] + hydrogencarbonate [side 1]
Mass and charge balanced. Transport between compartments.
Compounds:
- 12-Dehydrocholic acid (MNXM1091589; biggM:12dhchol)
- hydrogencarbonate (MNXM1094693; chebi:17544), CHO3, charge -1, SMILES [H]OC(=O)[O-]

The same reaction in each source database:
- BiGG: Bicarbonate [extracellular] + 12-Dehydrocholic acid; 12-Oxodeoxycholic acid; 12oxo-3alpha,7alpha-Dihydroxy-5beta-cholan-24-oic acid [cytosol] = Bicarbonate [cytosol] + 12-Dehydrocholic acid; 12-Oxodeoxycholic acid; 12oxo-3alpha,7alpha-Dihydroxy-5beta-cholan-24-oic acid [extracellular]

Names: 12-Dehydrocholic acid transport via bicarbonate countertransport

Source identifiers: BiGG 12DHCHOLt
MetaNetX MNXR153762
